Curated chemical-gene interactions, Comparative Toxicogenomics Database
Organism: Mus musculus

Effects on cell and tissue processes:
- the compound inhibits the reaction [Hydrogen Peroxide results in increased positive regulation of reactive oxygen species biosynthetic process], in Intestinal Mucosa, Cell Line (PMID 26187750)

Compound: salicylaldehyde isonicotinoyl hydrazone (MeSH C413684)
